MNXR168544: reaction in the MetaNetX namespace

Reaction: a fatty acyl-[ACP] (MNXM1090837) + H2O (WATER) = holo-[ACP] (MNXM1091285) + a fatty acid (MNXM1371144)
Not balanced or not checked.
Compounds:
- a fatty acyl-[ACP] (MNXM1090837; rheaG:14125)
- H2O (WATER; mnx:WATER), H2O, charge 0, SMILES [H]O[H]
- holo-[ACP] (MNXM1091285; rheaG:9685)
- a fatty acid (MNXM1371144; chebi:28868), CO2*, charge -1, SMILES [*]C(=O)[O-]

The same reaction in each source database:
- Rhea 44596: a fatty acyl-[ACP] + H2O = a fatty acid + holo-[ACP] + H(+)
